Reaction: H2O + 2,4-Dinitrophenyl 6-phospho-beta-D-glucoside <-> beta-D-Glucose 6-phosphate + 2,4-Dinitrophenol (SABIO-RK)

Bacillus subtilis: maltose-6'-phosphate glucosidase (EC 3.2.1.122), glvA (P54716). Source: Mechanism of GlvA from Bacillus subtilis: a detailed kinetic analysis of a 6-phospho-alpha-glucosidase from glycoside hydrolase family 4 (PMID 17676871).
  H2O + 2,4-Dinitrophenyl 6-phospho-beta-D-glucoside => beta-D-Glucose 6-phosphate + 2,4-Dinitrophenol; cofactor NAD+, Mn2+; rate law Michaelis-Menten; pH 7.5, 37 °C; Km(2,4-Dinitrophenyl 6-phospho-beta-D-glucoside) 3.5e-05 M, concentration(unknown compound) 6.5e-08 M, concentration(Mn2+) 0.001 M, kcat 0.27 s^-1, kcat/Km(2,4-Dinitrophenyl 6-phospho-beta-D-glucoside) 7500 M^-1 s^-1, concentration(NAD+) 0.0001 M
  2,4-Dinitrophenyl 6-phospho-beta-D-glucoside + H2O => 2,4-Dinitrophenol + beta-D-Glucose 6-phosphate; cofactor Mn2+, NAD+; rate law Michaelis-Menten; pH 8.4, 37 °C; Km(2,4-Dinitrophenyl 6-phospho-beta-D-glucoside) 4.1e-05 M, kcat 0.63 s^-1, concentration(Mn2+) 0.001 M, concentration(unknown compound) 6.5e-08 M, concentration(NAD+) 0.0001 M, kcat/Km(2,4-Dinitrophenyl 6-phospho-beta-D-glucoside) 1.6e+04 M^-1 s^-1